Data on one enzyme class from the literature (BRENDA)
Natural substrates and products in Rattus norvegicus: (S)-methylmalonyl-CoA + H2O -> methylmalonate + CoA [Kovachy 1983]
Substrates and products in Rattus norvegicus: (S)-methylmalonyl-CoA + H2O -> methylmalonate + CoA (not active on the L-isomer) [Kovachy 1983, Kovachy 1988]; acetyl-CoA + H2O -> CoA + acetate [Kovachy 1983]; DL-methylmalonyl-CoA + H2O -> CoA + methylmalonate [Kovachy 1983]; malonyl-CoA + H2O -> malonate + CoA (16% of the activity with (S)-methylmalonyl-CoA) [Kovachy 1983, Kovachy 1988]; acetyl-CoA 1% of the activity with (S)-methylmalonyl-CoA , succinyl-CoA and palmitoyl-CoA hydrolyzed at less than 1% of the activity with (S)-methylmalonyl-CoA [Kovachy 1983, Kovachy 1988]; propionyl-CoA + H2O -> propionate + CoA (3% of the activity with (S)-methylmalonyl-CoA) [Kovachy 1983, Kovachy 1988]
Cofactors in Rattus norvegicus: no cofactors identified [Kovachy 1988]
Inhibitors (-) in Rattus norvegicus: acetyl-CoA (competitive inhibition) [Kovachy 1983]; butyryl-CoA (competitive) [Kovachy 1983]; CoA (competitive inhibition) [Kovachy 1983]; decanoyl-CoA (noncompetitive inhibition) [Kovachy 1983]; glutaryl-CoA (competitive inhibition) [Kovachy 1983]; heptanoyl-CoA (competitive inhibition) [Kovachy 1983]; hexanoyl-CoA (competitive inhibition) [Kovachy 1983]; malonyl-CoA (competitive inhibition) [Kovachy 1983]; nonanoyl-CoA (noncompetitive inhibition) [Kovachy 1983]; octanoyl-CoA (noncompetitive inhibition) [Kovachy 1983]; palmitoyl-CoA (noncompetitive inhibition) [Kovachy 1983]; pentanoyl-CoA (competitive inhibition) [Kovachy 1983]; propionyl-CoA (competitive inhibition) [Kovachy 1983]; succinyl-CoA (competitive inhibition) [Kovachy 1983]; tridecanoyl-CoA (noncompetitive inhibition) [Kovachy 1983]
Ki in Rattus norvegicus: 0.01 mM for palmitoyl-CoA (pH 6.0, 30°C) [Kovachy 1983]; 0.04 mM for tridecanoyl-CoA (pH 6.0, 30°C) [Kovachy 1983]; 0.05 mM for decanoyl-CoA (pH 6.0, 30°C) [Kovachy 1983]; 0.2 mM for nonanoyl-CoA (pH 6.0, 30°C) [Kovachy 1983]; 0.5 mM for octanoyl-CoA (pH 6.0, 30°C) [Kovachy 1983]; 0.6 mM for malonyl-CoA (pH 6.0, 30°C) [Kovachy 1983]; 1.4 mM for CoA (pH 6.0, 30°C) [Kovachy 1983]; 1.5 mM for succinyl-CoA (pH 6.0, 30°C) [Kovachy 1983]; 1.5 mM for heptanoyl-CoA (pH 6.0, 30°C) [Kovachy 1983]; 1.7 mM for hexanoyl-CoA (pH 6.0, 30°C) [Kovachy 1983]; 2.6 mM for butyryl-CoA (pH 6.0, 30°C) [Kovachy 1983]; 2.6 mM for valeryl-CoA (pH 6.0, 30°C) [Kovachy 1983]; 3 mM for propionyl-CoA (pH 6.0, 30°C) [Kovachy 1983]; 4.1 mM for acetyl-CoA (pH 6.0, 30°C) [Kovachy 1983]; 4.9 mM for glutaryl-CoA (pH 6.0, 30°C) [Kovachy 1983]
KM in Rattus norvegicus: 0.7 mM for malonyl-CoA (pH 6.0, 30°C) [Kovachy 1983]; 0.7 mM for (S)-methylmalonyl-CoA (pH 6.0, 30°C) [Kovachy 1983, Kovachy 1988]; 1.4 mM for DL-methylmalonyl-CoA (pH 6.0, 30°C) [Kovachy 1983]; 1.9 mM for propionyl-CoA (pH 6.0, 30°C) [Kovachy 1983]; 14 mM for acetyl-CoA (pH 6.0, 30°C) [Kovachy 1983]
kcat in Rattus norvegicus: 23.3 s-1 for (S)-methylmalonyl-CoA (pH 6.0, 30°C) [Kovachy 1983, Kovachy 1988]
Specific activity in Rattus norvegicus: 1.41 µmol/min/mg [Kovachy 1983, Kovachy 1988]
Source tissue in Rattus norvegicus: liver [Kovachy 1983, Kovachy 1988]
Subunits in Rattus norvegicus: monomer (1 * 35000, SDS-PAGE, in absence and presence of 1% 2-mercaptoethanol) [Kovachy 1983, Kovachy 1988]
Molecular weight in Rattus norvegicus: 35000 Da (gel filtration) [Kovachy 1983]; 35000 Da [Kovachy 1988]
pH optimum in Rattus norvegicus: 6 (50% activity at pH 5.3 and pH 7.1) [Kovachy 1983]
pH range in Rattus norvegicus: 4-8.5 [Kovachy 1988]
Storage in Rattus norvegicus: -20°C, purified enzyme stable for at least 1 month [Kovachy 1983, Kovachy 1988]
Purification in Rattus norvegicus: partially [Kovachy 1983]

Enzyme: EC 3.1.2.17: (S)-methylmalonyl-CoA hydrolase.
BRENDA pathways: acetate fermentation; acetyl CoA biosynthesis
KEGG pathways: Propanoate metabolism; Pyruvate metabolism; Valine, leucine and isoleucine degradation
MetaCyc pathways: 2-oxobutanoate degradation II
Protein in Rattus norvegicus: studied in [Kovachy 1983, Kovachy 1988]
Names used in Rattus norvegicus: D-methylmalonyl-CoA hydrolase [Kovachy 1988]

References:
[Kovachy 1983] Kovachy, R.J.; Copley, S.D.; Allen, R.H. Recognition, isolation, and characterization of rat liver D-methylmalonyl coenzyme A hydrolase (1983), J. Biol. Chem., 258, 11415-11421.
[Kovachy 1988] Kovachy, R.J.; Stabler, S.P.; Allen, R.H. D-Methylmalonyl-CoA hydrolase (1988), Methods Enzymol., 166, 393-400.